IMP biosynthesis via salvage pathway in Aquifex aeolicus (strain VF5)

Class: Purine metabolism

Sub-pathway: IMP from hypoxanthine
Step 1 of 1: Hypoxanthine-guanine phosphoribosyltransferase, gene hpt (aq_544), UniProt O66821, EC 2.4.2.8
  hypoxanthine + 5-phospho-alpha-D-ribose 1-diphosphate => IMP + diphosphate [RHEA:17973]
  guanine + 5-phospho-alpha-D-ribose 1-diphosphate => GMP + diphosphate [RHEA:25424]
  Cofactors: Mg(2+)
  Location: Cytoplasm
  Function: Purine salvage pathway enzyme that catalyzes the transfer of the ribosyl-5-phosphate group from 5-phospho-alpha-D-ribose 1-diphosphate (PRPP) to the N9 position of the 6-oxopurines hypoxanthine and guanine to form the corresponding ribonucleotides IMP (inosine 5'-monophosphate) and GMP (guanosine 5'-monophosphate), with the release of PPi.
  Evidence for the pathway: by similarity
